HBG1: innate immunity interactions
Curated in InnateDB. Organism: Homo sapiens.

- APP physically associates with HBG1 (physical association). protein array, PMID 21832049